Data on one enzyme class from the literature (BRENDA) (part 1 of 2)
Reaction: (2R)-4-hydroxy-3-oxo-3,4-dihydro-2H-1,4-benzoxazin-2-yl beta-D-glucopyranoside + H2O = 2,4-dihydroxy-2H-1,4-benzoxazin-3(4H)-one + D-glucose

Natural substrates and products:
- (2R)-4-hydroxy-3-oxo-3,4-dihydro-2H-1,4-benzoxazin-2-yl beta-D-glucopyranoside + H2O -> (2R)-4-hydroxy-3-oxo-3,4-dihydro-2H-1,4-benzoxazin-2-ol + D-glucose; Consolida orientalis, Rattus norvegicus, Rattus norvegicus Wistar [Dick 2012, Bharathkumar 2014]
- (2R)-4-hydroxy-7-methoxy-3-oxo-3,4-dihydro-2H-1,4-benzoxazin-2-yl beta-D-glucopyranoside + H2O -> (2R)-4-hydroxy-7-methoxy-3-oxo-3,4-dihydro-2H-1,4-benzoxazin-2-ol + D-glucose; Rattus norvegicus, Rattus norvegicus Wistar [Bharathkumar 2014]
- DIBOA beta-D-glucoside + H2O -> DIBOA + beta-D-glucose (i.e. benzoxazinoid GDIBOA, a DIBOA glucoside); Lamium galeobdolon [Hannemann 2018]

Substrates and products:
- GDIBOA BGLUs of the dicots are promiscuous enzymes; Lamium galeobdolon [Hannemann 2018]
- substrate specificity of LgGLU isozymes with different substrates: artificial p-nitrophenyl glycoside substrates, benzoxazinoids, iridoids, cyanogenic glycoside, isoflavonoid glucosides, hydroquinone glucoside, and cytokinin glucoside, overview. Besides benzoxazinoid GDIBOA, the enzyme catalyzes the hydrolsis of oleuropein, dhurrin, daidzin, and genistin. The enzyme does not catalyze the hydrolysis of benzoxazinoid GDIMBOA, harpagide, arbutin, geniposide, trans-zeatin-O-glucoside, phloridzin, and 4-nitrophenyl-beta-D-mannopyranoside. GDIBOA BGLUs of the dicots are promiscuous enzymes; Lamium galeobdolon [Hannemann 2018]
- substrate specificity of LgGLU isozymes with different substrates: artificial p-nitrophenyl glycoside substrates, benzoxazinoids, iridoids, cyanogenic glycoside, isoflavonoid glucosides, hydroquinone glucoside, and cytokinin glucoside, overview. Besides benzoxazinoid GDIBOA, the enzyme catalyzes the hydrolsis of oleuropein, dhurrin, daidzin, and phloridzin. The enzyme does not catalyze the hydrolysis of benzoxazinoid GDIMBOA, harpagide, arbutin, genistin, geniposide, trans-zeatin-O-glucoside, and 4-nitrophenyl-beta-D-mannopyranoside. GDIBOA BGLUs of the dicots are promiscuous enzymes; Lamium galeobdolon [Hannemann 2018]
- substrate specificity of LgGLU isozymes with different substrates: artificial p-nitrophenyl glycoside substrates, benzoxazinoids, iridoids, cyanogenic glycoside, isoflavonoid glucosides, hydroquinone glucoside, and cytokinin glucoside, overview. Besides the benzoxazinoids, the enzyme catalyzes the hydrolsis of oleuropein, geniposide, dhurrin, daidzin, phloridzin, genistin, and trans-zeatin-O-glucoside. The enzyme does not catalyze the hydrolysis of harpagide, arbutin, 4-nitrophenyl-beta-D-mannopyranoside, and 4-nitrophenyl-beta-D-fucopyranoside. GDIBOA BGLUs of the dicots are promiscuous enzymes; Lamium galeobdolon [Hannemann 2018]
- (2R)-4-hydroxy-3-oxo-3,4-dihydro-2H-1,4-benzoxazin-2-yl beta-D-glucopyranoside + H2O -> (2R)-4-hydroxy-3-oxo-3,4-dihydro-2H-1,4-benzoxazin-2-ol + D-glucose (preferred substrate); Consolida orientalis [Dick 2012]
- (2R)-4-hydroxy-7-methoxy-3-oxo-3,4-dihydro-2H-1,4-benzoxazin-2-yl beta-D-glucopyranoside + H2O -> (2R)-4-hydroxy-7-methoxy-3-oxo-3,4-dihydro-2H-1,4-benzoxazin-2-ol + D-glucose (low activity); Consolida orientalis [Dick 2012]
- 2,4-dihydroxy-2H-1,4-benzoxazin-3(4H)-one beta-D-glucopyranoside + H2O -> 2,4-dihydroxy-2H-1,4-benzoxazin-3(4H)-one + beta-D-glucose (the maximum activity with DIMBOA-Glc is 10times higher in shoots and 7times higher in roots than that with DIBOA-Glc); Triticum aestivum [Sue 2000a]
- 2,4-dihydroxy-7-methoxy-2H-1,4-benzoxazin-3(4H)-one beta-D-glucopyranoside + H2O -> 2,4-dihydroxy-7-methoxy-2H-1,4-benzoxazin-3(4H)-one + beta-D-glucose (the maximum activity with DIMBOA-Glc is 10times higher in shoots and 7times higher in roots than that with DIBOA-Glc); Triticum aestivum [Sue 2000a]
- 2-hydroxy-1,4-benzoxazin-3-one-beta-D-glucoside + H2O -> 2-hydroxy-1,4-benzoxazin-3-one + beta-D-glucose; Secale cereale [Sue 2000b]
- 2-hydroxy-7-methoxy-3-oxo-3,4-dihydro-2H-1,4-benzoxazin-2-yl beta-D-glucopyranoside + H2O -> 2-hydroxy-7-methoxy-2H-1,4-benzoxazin-3(4H)-one + beta-D-glucose; Secale cereale [Sue 2000b]
- 2-nitrophenyl beta-D-glucopyranoside + H2O -> 2-nitrophenol + beta-D-glucose; Zea mays [Babcock 1994]
- 2-nitrophenyl beta-D-glucoside + H2O -> 2-nitrophenol + beta-D-glucose; Secale cereale [Nikus 2003]
- 4-hydroxy-3-oxo-3,4,dihydro-2H-1,4,benzoxazin-2-yl beta-D-gluco-pyranoside + H2O -> 2,4-dihydroxy-2H-1,4-benzoxazin-3(4H)-one + beta-D-glucose; Secale cereale [Sue 2011]
- 4-methylumbelliferyl-beta-D-glucoside + H2O -> 4-methylumbelliferone + beta-D-glucose; Zea mays [Babcock 1994]
- 4-nitrophenyl beta-D-cellobioside + H2O -> 4-nitrophenol + cellobiose; Zea mays [Babcock 1994]
- 4-nitrophenyl beta-D-fucopyranoside + H2O -> 4-nitrophenol + beta-D-fucose; Zea mays [Babcock 1994]
- 4-nitrophenyl beta-D-fucoside + H2O -> 4-nitrophenol + beta-D-fucose; Triticum aestivum, Secale cereale [Sue 2000a, Nikus 2003, Sue 2000b]
- 4-nitrophenyl beta-D-galactopyranoside + H2O -> 4-nitrophenol + beta-D-galactose; Zea mays [Babcock 1994]
- 4-nitrophenyl beta-D-galactoside + H2O -> 4-nitrophenol + beta-D-galactose; Triticum aestivum, Secale cereale [Sue 2000a, Nikus 2003]
- 4-nitrophenyl beta-D-glucopyranoside + H2O -> 4-nitrophenol + beta-D-glucose; Zea mays [Babcock 1994, Oikawa 1999]
- 4-nitrophenyl beta-D-glucoside + H2O -> 4-nitrophenol + beta-D-glucose; Triticum aestivum, Secale cereale [Sue 2000a, Sue 2006, Nikus 2003, Sue 2000b]
- 4-nitrophenyl beta-D-mannopyranoside + H2O -> 4-nitrophenol + beta-D-mannose; Zea mays [Babcock 1994]
- 4-nitrophenyl beta-D-xylopyranoside + H2O -> 4-nitrophenol + beta-D-xylose; Zea mays [Babcock 1994]
- 4-nitrophenyl beta-D-xyloside + H2O -> 4-nitrophenol + beta-D-xylose; Triticum aestivum, Secale cereale [Sue 2000a, Sue 2000b]
- 4-nitrophenyl-beta-D-cellobioside + H2O -> 4-nitrophenol + D-cellobiose; Lamium galeobdolon [Hannemann 2018]
- 4-nitrophenyl-beta-D-fucopyranoside + H2O -> 4-nitrophenol + D-fucopyranose; Lamium galeobdolon [Hannemann 2018]
- 4-nitrophenyl-beta-D-glucopyranoside + H2O -> 4-nitrophenol + D-glucopyranose; Lamium galeobdolon [Hannemann 2018]
- 7-methoxy-2,4-dihydroxy-1,4-benzoxazin-3-one beta-D-glucoside + H2O -> 2-hydroxy-7-methoxy-3,4-dihydro-2H-1,4-benzoxazin + beta-D-glucose (i.e. benzoxazinoid GDIMBOA, a DIBOA glucoside); Lamium galeobdolon [Hannemann 2018]
- 7-methoxy-3-oxo-3,4-dihydro-2H-1,4 benzoxazin-2-yl beta-D-glucopyranoside + H2O -> 2-hydroxy-7-methoxy-3-oxo-3,4-dihydro-2H-1,4 benzoxazin + beta-D-glucose; Triticum aestivum [Sue 2000a]
- dhurrin + H2O -> ?; Consolida orientalis [Dick 2012]
- DIBOA beta-D-glucoside + H2O -> DIBOA + beta-D-glucose; Secale cereale [Nikus 2003]
- DIBOA-beta-D-glucoside + H2O -> DIBOA + beta-D-glucose (TaGlu1b hydrolyzes DIMBOA-Glc much better than DIBOA-Glc); Triticum aestivum [Sue 2011]
- DIBOA-glucoside + H2O -> DIBOA + beta-D-glucose; Triticum aestivum, Secale cereale, Zea mays [Sue 2006, Sue 2000b, Ebisui 1998, Oikawa 1999]
- DIBOA-glucoside + H2O -> DIBOA + beta-D-glucose (ScGlu shows similar enzyme activity toward DIMBOA-Glc and DIBOA-Glc); Secale cereale [Sue 2011]
- DIMBOA beta-D-glucoside + H2O -> DIMBOA + beta-D-glucose; Secale cereale [Nikus 2003]
- DIMBOA-beta-D-glucoside + H2O -> DIMBOA + beta-D-glucose (TaGlu1b hydrolyzes DIMBOA-Glc much better than DIBOA-Glc); Triticum aestivum [Sue 2011]
- DIMBOA-glucoside + H2O -> DIMBOA + beta-D-glucose; Triticum aestivum, Secale cereale, Zea mays, Sorghum bicolor [Sue 2006, Cicek 2000, Babcock 1994, Sue 2000b, Czjzek 2000, Ebisui 1998, Oikawa 1999]
- DIMBOA-glucoside + H2O -> DIMBOA + beta-D-glucose (ScGlu shows similar enzyme activity toward DIMBOA-Glc and DIBOA-Glc); Secale cereale [Sue 2011]
- esculin + H2O -> esculetin + beta-D-glucose; Triticum aestivum, Secale cereale [Sue 2000a, Sue 2000b, Sue 2011]
- genistin + H2O -> ?; Secale cereale [Sue 2011]
- n-octyl-beta-D-glucopyranoside + H2O -> octanol + beta-D-glucose; Zea mays [Babcock 1994]
- salicin + H2O -> ?; Triticum aestivum [Sue 2000a]

Metals and ions:
- Ag+ (0.2 mM, complete inhibition); Secale cereale [Sue 2000b]
- Cu2+ (0.5 mM, strong inhibition); Secale cereale [Sue 2000b]
- Fe2+ (0.5 mM, inhibits activity); Secale cereale [Sue 2000b]
- Mg2+ (0.5 mM, inhibits activity); Secale cereale [Sue 2000b]
- Mn2+ (0.5 mM, inhibits activity); Secale cereale [Sue 2000b]
- Zn2+ (0.5 mM, inhibits activity); Secale cereale [Sue 2000b]

Inhibitors (-):
- synthesis of a library of 1,3-benzoxazine scaffold based aglycones by using 2-aminobenzyl alcohols and aldehydes from one-pot reaction in a chloroacetic acid catalytic system via aerobic oxidative synthesis, inhibitory potencies of the compounds, molecular docking studies, overview; Rattus norvegicus [Bharathkumar 2014]
- 2-(1-(4-(2-cyanophenyl)benzyl-1H-indol-3-yl),2,4-dihydro-1H-benzo(d)(1,3))oxazine (slight inhibition); Rattus norvegicus [Bharathkumar 2014]
- 2-(1H-indol-3-yl)-2,4-dihydro-1H-benzo[d][1,3]oxazine; Rattus norvegicus [Bharathkumar 2014]
- 2-(2-butyl-4-chloro-1H-imidazol-5-yl)-2,4-dihydro-1H-benzo[d][1,3]oxazine; Rattus norvegicus [Bharathkumar 2014]
- 2-(2-methyl-1H-indol-3-yl)-2,4-dihydro-1H-benzo[d][1,3]oxazine; Rattus norvegicus [Bharathkumar 2014]
- 2-fluoro-2-deoxy-beta-D-glucose; Secale cereale, Triticum aestivum [Sue 2011]
- 3-(2,4-dihydro-1H-benzo[d][1,3]oxazin-2-yl)-4H-chromen-4-one (slight inhibition); Rattus norvegicus [Bharathkumar 2014]
- 3-(6-chloro-2,4-dihydro-1H-benzo[d][1,3]oxazin-2-yl)-4H-chromen-4-one; Rattus norvegicus [Bharathkumar 2014]
- 3-(6-methyl-2,4-dihydro-1H-benzo[d][1,3]oxazin-2-yl)-4H-chromen-4-one (slight inhibition); Rattus norvegicus [Bharathkumar 2014]
- 4-(2,4-dihydro-1H-benzo[d][1,3]oxazin-2-yl)phenol; Rattus norvegicus [Bharathkumar 2014]
- 4-(7-chloro-2,4-dihydro-1H-benzo[d][1,3]oxazin-2-yl)phenol (anti-hyperglycemic effect via glucose uptake inhibition by the inhibitor in the starved rat model); Rattus norvegicus [Bharathkumar 2014]
- 4-Methylumbelliferone; Zea mays [Babcock 1994]
- 4-nitrophenol; Zea mays [Babcock 1994]
- 6-chloro-2-(2-phenyl-1H-indol-3-yl)-2,4-dihydro-1H-benzo[d][1,3]oxazine; Rattus norvegicus [Bharathkumar 2014]
- 6-methyl-2-(2-methyl-1H-indol-3-yl)-2,4-dihydro-1H-benzo[d][1,3]oxazine; Rattus norvegicus [Bharathkumar 2014]
- 6-methyl-2-(2-phenyl-1H-indol-3-yl)-2,4-dihydro-1H-benzo[d][1,3]oxazine; Rattus norvegicus [Bharathkumar 2014]
- 7-chloro-2-(1H-indol-3-yl)-2,4-dihydro-1H-benzo[d][1,3]oxazine; Rattus norvegicus [Bharathkumar 2014]
- acarbose; Rattus norvegicus [Bharathkumar 2014]
- castanospermine; Secale cereale [Sue 2000b]
- D-gluconic acid lactone; Zea mays [Babcock 1994]
- Dhurrin; Zea mays [Babcock 1994, Czjzek 2000]
- DIMBOA; Zea mays [Babcock 1994]

Ki:
- 0.0454 mM for D-gluconic acid lactone (pH 5.5, 24°C); Zea mays [Babcock 1994]
- 0.0541 mM for Dhurrin (pH 5.5, 24°C); Zea mays [Babcock 1994]
- 0.274 mM for DIMBOA (pH 5.5, 24°C); Zea mays [Babcock 1994]
- 0.973 mM for 4-Methylumbelliferone (pH 5.5, 24°C); Zea mays [Babcock 1994]
- 1.46 mM for 4-nitrophenol (pH 5.5, 24°C); Zea mays [Babcock 1994]

IC50:
- 0.0115 mM for 4-(7-chloro-2,4-dihydro-1H-benzo[d][1,3]oxazin-2-yl)phenol (pH 6.9, 37°C); Rattus norvegicus [Bharathkumar 2014]
- 0.0167 mM for 2-(2-butyl-4-chloro-1H-imidazol-5-yl)-2,4-dihydro-1H-benzo[d][1,3]oxazine (pH 6.9, 37°C); Rattus norvegicus [Bharathkumar 2014]
- 0.0171 mM for 4-(2,4-dihydro-1H-benzo[d][1,3]oxazin-2-yl)phenol (pH 6.9, 37°C); Rattus norvegicus [Bharathkumar 2014]
- 0.0205 mM for 6-methyl-2-(2-phenyl-1H-indol-3-yl)-2,4-dihydro-1H-benzo[d][1,3]oxazine (pH 6.9, 37°C); Rattus norvegicus [Bharathkumar 2014]
- 0.0216 mM for 2-(2-methyl-1H-indol-3-yl)-2,4-dihydro-1H-benzo[d][1,3]oxazine (pH 6.9, 37°C); Rattus norvegicus [Bharathkumar 2014]
- 0.0238 mM for 6-methyl-2-(2-methyl-1H-indol-3-yl)-2,4-dihydro-1H-benzo[d][1,3]oxazine (pH 6.9, 37°C); Rattus norvegicus [Bharathkumar 2014]
- 0.0277 mM for 7-chloro-2-(1H-indol-3-yl)-2,4-dihydro-1H-benzo[d][1,3]oxazine (pH 6.9, 37°C); Rattus norvegicus [Bharathkumar 2014]
- 0.0278 mM for 6-chloro-2-(2-phenyl-1H-indol-3-yl)-2,4-dihydro-1H-benzo[d][1,3]oxazine (pH 6.9, 37°C); Rattus norvegicus [Bharathkumar 2014]
- 0.0319 mM for 3-(6-chloro-2,4-dihydro-1H-benzo[d][1,3]oxazin-2-yl)-4H-chromen-4-one (pH 6.9, 37°C); Rattus norvegicus [Bharathkumar 2014]
- 0.032 mM for 2-(1H-indol-3-yl)-2,4-dihydro-1H-benzo[d][1,3]oxazine (pH 6.9, 37°C); Rattus norvegicus [Bharathkumar 2014]

KM:
- 0.07 mM for DIMBOA-glucoside (pH and temperature not specified in the publication); Zea mays [Ebisui 1998]
- 0.098 mM for DIMBOA-glucoside (pH 5.8, 37°C, mutant Chim22 (chimeric construct: parental Zea mays Glu1 with exchanged domain 481-490 of Sorghum Dhr1)); Zea mays, Sorghum bicolor [Cicek 2000]
- 0.098 mM for DIMBOA-glucoside (pH 5.8, 37°C, wild-type); Zea mays [Cicek 2000]
- 0.104 mM for DIMBOA-glucoside (pH 5.8, 37°C, mutant Chim21 (chimeric construct: parental Zea mays Glu1 with exchanged domain 466-473 of Sorghum Dhr1)); Zea mays, Sorghum bicolor [Cicek 2000]
- 0.106 mM for DIMBOA-glucoside (pH 5.8, 37°C, mutant Chim15 (chimeric construct: parental Zea mays Glu1 with exchanged domain 496-518 of Sorghum Dhr1)); Zea mays, Sorghum bicolor [Cicek 2000]
- 0.13 mM for DIMBOA-glucoside (pH 5.5, 30°C, mutant Y378F); Triticum aestivum [Sue 2006]
- 0.143 mM for 4-methylumbelliferyl-beta-D-glucoside (pH 5.5, 24°C); Zea mays [Babcock 1994]
- 0.16 mM for DIMBOA-glucoside (pH and temperature not specified in the publication); Zea mays [Oikawa 1999]
- 0.2 mM for DIMBOA-glucoside (pH 5.8, 37°C, mutant Chim16 (chimeric construct: parental Zea mays Glu1 with exchanged domain 466-495 of Sorghum Dhr1)); Zea mays, Sorghum bicolor [Cicek 2000]
- 0.205 mM for DIMBOA-glucoside (pH 5.8, 37°C, mutant Chim2 (chimeric construct: parental Zea mays Glu1 with exchanged domain 466-518 of Sorghum Dhr1)); Zea mays, Sorghum bicolor [Cicek 2000]
- 0.24 mM for esculin (pH 5.5, 30°C); Triticum aestivum [Sue 2000a]
- 0.251 mM for n-octyl-beta-D-glucopyranoside (pH 5.5, 24°C); Zea mays [Babcock 1994]
- 0.27 mM for 2,4-dihydroxy-7-methoxy-2H-1,4-benzoxazin-3(4H)-one beta-D-glucopyranoside (pH 5.5, 30°C); Triticum aestivum [Sue 2000a]
- 0.29 mM for DIMBOA-glucoside (pH 5.5, 30°C, wild-type); Triticum aestivum [Sue 2006]
- 0.36 mM for DIMBOA-glucoside (pH 5.5, 30°C, wild-type); Triticum aestivum [Sue 2006]
- 0.39 mM for DIMBOA-glucoside (pH 5.5, 30°C, wild-type); Triticum aestivum [Sue 2006]
- 0.394 mM for 4-nitrophenyl-beta-D-xyloside (pH 5.5, 24°C); Zea mays [Babcock 1994]
- 0.41 mM for DIBOA-glucoside (pH 5.5, 30°C, mutant Y378F); Triticum aestivum [Sue 2006]
- 0.52 mM for DIBOA-glucoside (pH 5.5, 30°C, mutant Y378F); Secale cereale [Sue 2006]
- 0.52 mM for DIBOA-glucoside (pH and temperature not specified in the publication); Zea mays [Ebisui 1998]
- 0.58 mM for 4-nitrophenyl-beta-D-glucopyranoside (pH 5.5, 24°C); Zea mays [Babcock 1994]
- 0.59 mM for DIMBOA-glucoside (pH 5.5, 30°C, mutant G464S/S465L); Secale cereale [Sue 2006]
- 0.616 mM for 4-nitrophenyl beta-D-fucoside (pH 5.5, 25°C); Secale cereale [Sue 2000b]
- 0.617 mM for DIMBOA-glucoside (pH 5.5, 25°C); Secale cereale [Sue 2000b]
- 0.648 mM for 4-nitrophenyl-beta-D-fucopyranoside (pH 5.5, 24°C); Zea mays [Babcock 1994]
- 0.67 mM for 4-nitrophenyl beta-D-fucoside (pH 5.5, 30°C); Triticum aestivum [Sue 2000a]
- 0.674 mM for 4-nitrophenyl-beta-D-cellobioside (pH 5.5, 24°C); Zea mays [Babcock 1994]
- 0.68 mM for DIBOA-glucoside (pH and temperature not specified in the publication); Zea mays [Oikawa 1999]
- 0.7 mM for DIMBOA-glucoside (pH 5.5, 30°C, mutant F471Y); Triticum aestivum [Sue 2006]
- 0.76 mM for DIMBOA-glucoside (pH 5.5, 30°C, mutant S465L); Secale cereale [Sue 2006]
- 0.769 mM for 4-nitrophenyl-beta-D-mannopyranoside (pH 5.5, 24°C); Zea mays [Babcock 1994]
- 0.8 mM for 4-nitrophenyl beta-D-fucoside (pH 5.8, 37°C, native protein); Secale cereale [Nikus 2003]
- 0.8 mM for DIBOA-glucoside (pH 5.5, 30°C, wild-type); Secale cereale [Sue 2006]
- 0.83 mM for DIBOA-glucoside (pH 5.5, 30°C, mutant S465L); Secale cereale [Sue 2006]
- 0.89 mM for 2-hydroxy-7-methoxy-3-oxo-3,4-dihydro-2H-1,4-benzoxazin-2-yl beta-D-glucopyranoside (pH 5.5, 25°C); Secale cereale [Sue 2000b]
- 0.9 mM for 4-nitrophenyl beta-D-glucoside (pH 5.5, 25°C); Secale cereale [Sue 2000b]
- 0.92 mM for 4-nitrophenyl beta-D-glucoside (pH 5.5, 30°C, mutant F471Y); Secale cereale [Sue 2006]
- 0.94 mM for DIMBOA-glucoside (pH 5.5, 30°C, mutant G464S); Secale cereale [Sue 2006]
- 1.02 mM for DIBOA-glucoside (pH 5.5, 30°C, mutant G464S); Secale cereale [Sue 2006]
- 1.04 mM for DIMBOA-glucoside (pH 5.5, 30°C, mutant F471Y); Secale cereale [Sue 2006]
- 1.05 mM for DIBOA-glucoside (pH 5.5, 30°C, wild-type); Triticum aestivum [Sue 2006]
- 1.07 mM for DIMBOA-glucoside (pH 5.5, 30°C, mutant Y378F); Secale cereale [Sue 2006]
- 1.1 mM for 4-nitrophenyl beta-D-fucoside (pH 5.8, 37°C, recombinant protein); Secale cereale [Nikus 2003]
- 1.19 mM for DIBOA-glucoside (pH 5.5, 25°C); Secale cereale [Sue 2000b]
- 1.19 mM for DIMBOA-glucoside (pH 5.5, 30°C, mutant Y378A); Triticum aestivum [Sue 2006]
- 1.23 mM for 4-nitrophenyl beta-D-glucoside (pH 5.5, 30°C, mutant Y378F); Triticum aestivum [Sue 2006]
- 1.3 mM for 2-Nitrophenyl beta-D-glucoside (pH 5.8, 37°C, recombinant protein); Secale cereale [Nikus 2003]
- 1.3 mM for 4-nitrophenyl beta-D-galactoside (pH 5.8, 37°C, native protein); Secale cereale [Nikus 2003]
- 1.3 mM for DIMBOA-glucoside (pH 5.5, 30°C, wild-type); Secale cereale [Sue 2006]
- 1.33 mM for 4-nitrophenyl beta-D-glucoside (pH 5.5, 30°C, mutant Y378A); Triticum aestivum [Sue 2006]
- 1.34 mM for 2,4-dihydroxy-2H-1,4-benzoxazin-3(4H)-one beta-D-glucopyranoside (pH 5.5, 30°C); Triticum aestivum [Sue 2000a]
- 1.34 mM for 4-nitrophenyl beta-D-glucoside (pH 5.5, 30°C, mutant Y378F); Secale cereale [Sue 2006]
- 1.38 mM for 4-nitrophenyl beta-D-glucoside (pH 5.5, 30°C, mutant G464S/S465L); Secale cereale [Sue 2006]
- 1.4 mM for 2-Nitrophenyl beta-D-glucoside (pH 5.8, 37°C, native protein); Secale cereale [Nikus 2003]
- 1.4 mM for DIBOA-glucoside (pH 5.5, 30°C, wild-type); Triticum aestivum [Sue 2006]
- 1.4 mM for DIMBOA beta-D-glucoside (pH 5.8, 37°C, recombinant protein); Secale cereale [Nikus 2003]
- 1.42 mM for DIMBOA-glucoside (pH 5.5, 30°C, mutant S464F); Triticum aestivum [Sue 2006]
- 1.42 mM for DIMBOA-glucoside (pH 5.5, 30°C, mutant Y378A); Secale cereale [Sue 2006]
- 1.44 mM for DIBOA-glucoside (pH 5.5, 30°C, wild-type); Triticum aestivum [Sue 2006]
- 1.5 mM for 4-nitrophenyl beta-D-galactoside (pH 5.8, 37°C, recombinant protein); Secale cereale [Nikus 2003]
- 1.55 mM for DIBOA-glucoside (pH 5.5, 30°C, mutant G464S/S465L); Secale cereale [Sue 2006]
- 1.6 mM for DIBOA-glucoside (pH 5.5, 30°C, mutant G464F); Secale cereale [Sue 2006]
- 1.64 mM for 2-Nitrophenyl-beta-D-glucopyranoside (pH 5.5, 24°C); Zea mays [Babcock 1994]
- 1.7 mM for 4-nitrophenyl beta-D-glucoside (pH 5.5, 30°C); Triticum aestivum [Sue 2000a]
- 1.7 mM for 4-nitrophenyl beta-D-glucoside (pH 5.5, 30°C, mutant G464F); Secale cereale [Sue 2006]
- 1.75 mM for 4-nitrophenyl beta-D-glucoside (pH 5.5, 30°C, wild-type); Triticum aestivum [Sue 2006]
- 1.78 mM for 4-nitrophenyl beta-D-galactoside (pH 5.5, 30°C); Triticum aestivum [Sue 2000a]
- 1.78 mM for 4-nitrophenyl beta-D-glucoside (pH 5.5, 30°C, wild-type); Secale cereale [Sue 2006]
- 1.85 mM for 4-nitrophenyl beta-D-glucoside (pH 5.5, 30°C, wild-type); Triticum aestivum [Sue 2006]
- 2 mM for 2-hydroxy-1,4-benzoxazin-3-one-beta-D-glucoside (pH 5.5, 25°C); Secale cereale [Sue 2000b]
- 2.02 mM for 4-nitrophenyl beta-D-glucoside (pH 5.5, 30°C, mutant Y378A); Secale cereale [Sue 2006]
- 2.02 mM for 7-methoxy-3-oxo-3,4-dihydro-2H-1,4 benzoxazin-2-yl beta-D-glucopyranoside (pH 5.5, 30°C); Triticum aestivum [Sue 2000a]
- 2.03 mM for 4-nitrophenyl beta-D-glucoside (pH 5.5, 30°C, mutant S465L); Secale cereale [Sue 2006]
- 2.03 mM for DIBOA-glucoside (pH 5.5, 30°C, mutant F471Y); Secale cereale [Sue 2006]
- 2.1 mM for DIMBOA beta-D-glucoside (pH 5.8, 37°C, native protein); Secale cereale [Nikus 2003]
- 2.16 mM for 4-nitrophenyl beta-D-glucoside (pH 5.5, 30°C, wild-type); Triticum aestivum [Sue 2006]
- 2.31 mM for 4-nitrophenyl beta-D-glucoside (pH 5.5, 30°C, mutant S464F); Triticum aestivum [Sue 2006]
- 2.4 mM for 4-nitrophenyl beta-D-glucoside (pH 5.8, 37°C, native protein); Secale cereale [Nikus 2003]
- 2.4 mM for 4-nitrophenyl beta-D-glucoside (pH 5.8, 37°C, recombinant protein); Secale cereale [Nikus 2003]
- 2.8 mM for DIBOA beta-D-glucoside (pH 5.8, 37°C, recombinant protein); Secale cereale [Nikus 2003]
- 2.89 mM for 4-nitrophenyl beta-D-glucoside (pH 5.5, 30°C, mutant G464S); Secale cereale [Sue 2006]
- 2.89 mM for DIBOA-glucoside (pH 5.5, 30°C, mutant S464F); Triticum aestivum [Sue 2006]
- 2.93 mM for 4-nitrophenyl beta-D-glucoside (pH 5.5, 30°C, mutant F471Y); Triticum aestivum [Sue 2006]
- 2.96 mM for 4-nitrophenyl beta-D-glucopyranoside (pH and temperature not specified in the publication); Zea mays [Oikawa 1999]
- 27.5 mM for DIBOA-glucoside (pH 5.5, 30°C, mutant F198A); Triticum aestivum [Sue 2006]
- 28.4 mM for (2R)-4-hydroxy-7-methoxy-3-oxo-3,4-dihydro-2H-1,4-benzoxazin-2-yl beta-D-glucopyranoside (recombinant enzyme, pH and temperature not specified in the publication); Consolida orientalis [Dick 2012]
- 3.05 mM for 4-nitrophenyl beta-D-glucoside (pH 5.5, 30°C, mutant F198A); Secale cereale [Sue 2006]
- 3.11 mM for 4-nitrophenyl beta-D-xyloside (pH 5.5, 30°C); Triticum aestivum [Sue 2000a]
- 3.17 mM for 4-nitrophenyl beta-D-xyloside (pH 5.5, 25°C); Secale cereale [Sue 2000b]
- 3.3 mM for DIBOA beta-D-glucoside (pH 5.8, 37°C, native protein); Secale cereale [Nikus 2003]
- 35.7 mM for DIMBOA-glucoside (pH 5.5, 30°C, mutant F198A); Triticum aestivum [Sue 2006]
- 39.3 mM for DIMBOA-glucoside (pH 5.5, 30°C, mutant F198A); Secale cereale [Sue 2006]
- 4.21 mM for DIBOA-glucoside (pH 5.5, 30°C, mutant F471Y); Triticum aestivum [Sue 2006]
- 4.32 mM for 4-nitrophenyl-beta-D-galactopyranoside (pH 5.5, 24°C); Zea mays [Babcock 1994]
- 4.6 mM for (2R)-4-hydroxy-3-oxo-3,4-dihydro-2H-1,4-benzoxazin-2-yl beta-D-glucopyranoside (recombinant enzyme, pH and temperature not specified in the publication); Consolida orientalis [Dick 2012]
- 4.8 mM for Dhurrin (recombinant enzyme, pH and temperature not specified in the publication); Consolida orientalis [Dick 2012]
- 44.1 mM for DIBOA-glucoside (pH 5.5, 30°C, mutant F198A); Secale cereale [Sue 2006]
- 5.12 mM for DIMBOA-glucoside (pH 5.5, 30°C, mutant G464F); Secale cereale [Sue 2006]
- 6.05 mM for DIBOA-glucoside (pH 5.5, 30°C, mutant Y378A); Triticum aestivum [Sue 2006]
- 7.99 mM for DIBOA-glucoside (pH 5.5, 30°C, mutant Y378A); Secale cereale [Sue 2006]
- 9.28 mM for 4-nitrophenyl beta-D-glucoside (pH 5.5, 30°C, mutant F198A); Triticum aestivum [Sue 2006]

kcat:
- 10.7 s-1 for 4-nitrophenyl beta-D-glucoside (pH 5.5, 30°C, mutant F198A); Triticum aestivum, Secale cereale [Sue 2006]
- 110 s-1 for DIMBOA-glucoside (pH 5.5, 30°C, mutant F198A); Triticum aestivum, Secale cereale [Sue 2006]
- 119 s-1 for DIMBOA beta-D-glucoside (pH 5.8, 37°C, native protein); Secale cereale [Nikus 2003]
- 1201 s-1 for DIMBOA-glucoside (pH 5.5, 30°C, wild-type); Triticum aestivum [Sue 2006]
- 124 s-1 for DIMBOA-glucoside (pH 5.5, 30°C, mutant Y378A); Triticum aestivum, Secale cereale [Sue 2006]
- 128 s-1 for 4-nitrophenyl beta-D-glucoside (pH 5.5, 30°C, wild-type); Triticum aestivum [Sue 2006]
- 137 s-1 for DIBOA-glucoside (pH 5.5, 30°C, wild-type); Triticum aestivum [Sue 2006]
- 159 s-1 for 2-Nitrophenyl beta-D-glucoside (pH 5.8, 37°C, native protein); Secale cereale [Nikus 2003]
- 169 s-1 for DIBOA beta-D-glucoside (pH 5.8, 37°C, recombinant protein); Secale cereale [Nikus 2003]
- 172 s-1 for DIBOA beta-D-glucoside (pH 5.8, 37°C, native protein); Secale cereale [Nikus 2003]
- 19.54 s-1 for DIMBOA-glucoside (pH 5.8, 37°C, mutant Chim16 (chimeric construct: parental Zea mays Glu1 with exchanged domain 466-495 of Sorghum Dhr1)); Zea mays, Sorghum bicolor [Cicek 2000]
- 192 s-1 for DIMBOA-glucoside (pH 5.5, 30°C, mutant F471Y); Triticum aestivum, Secale cereale [Sue 2006]
- 20.15 s-1 for DIMBOA-glucoside (pH 5.8, 37°C, mutant Chim21 (chimeric construct: parental Zea mays Glu1 with exchanged domain 466-473 of Sorghum Dhr1)); Zea mays, Sorghum bicolor [Cicek 2000]
- 204.2 s-1 for 2-Nitrophenyl beta-D-glucoside (pH 5.8, 37°C, recombinant protein); Secale cereale [Nikus 2003]
- 214 s-1 for DIBOA-glucoside (pH 5.5, 30°C, wild-type); Triticum aestivum [Sue 2006]
- 235.9 s-1 for 4-nitrophenyl beta-D-glucoside (pH 5.5, 30°C, wild-type); Triticum aestivum [Sue 2006]
- 24.02 s-1 for DIMBOA-glucoside (pH 5.8, 37°C, mutant Chim15 (chimeric construct: parental Zea mays Glu1 with exchanged domain 496-518 of Sorghum Dhr1)); Zea mays, Sorghum bicolor [Cicek 2000]
- 25.1 s-1 for 4-nitrophenyl beta-D-glucoside (pH 5.5, 30°C, mutant Y378A); Triticum aestivum, Secale cereale [Sue 2006]
- 25.67 s-1 for DIMBOA-glucoside (pH 5.8, 37°C, mutant Chim22 (chimeric construct: parental Zea mays Glu1 with exchanged domain 481-490 of Sorghum Dhr1)); Zea mays, Sorghum bicolor [Cicek 2000]
- 26.4 s-1 for DIBOA-glucoside (pH 5.5, 30°C, mutant Y378A); Triticum aestivum, Secale cereale [Sue 2006]
- 29.16 s-1 for DIMBOA-glucoside (pH 5.8, 37°C, wild-type); Zea mays [Cicek 2000]
- 3.3 s-1 for 4-nitrophenyl beta-D-galactoside (pH 5.8, 37°C, recombinant protein); Secale cereale [Nikus 2003]
- 3.5 s-1 for 4-nitrophenyl beta-D-galactoside (pH 5.8, 37°C, native protein); Secale cereale [Nikus 2003]
- 31.2 s-1 for 4-nitrophenyl beta-D-glucoside (pH 5.5, 30°C, mutant S464F); Triticum aestivum, Secale cereale [Sue 2006]
- 32 s-1 for (2R)-4-hydroxy-3-oxo-3,4-dihydro-2H-1,4-benzoxazin-2-yl beta-D-glucopyranoside (recombinant enzyme, pH and temperature not specified in the publication); Consolida orientalis [Dick 2012]
- 338 s-1 for DIMBOA-glucoside (pH 5.5, 30°C, wild-type); Triticum aestivum, Secale cereale [Sue 2006]
- 4.2 s-1 for (2R)-4-hydroxy-7-methoxy-3-oxo-3,4-dihydro-2H-1,4-benzoxazin-2-yl beta-D-glucopyranoside (recombinant enzyme, pH and temperature not specified in the publication); Consolida orientalis [Dick 2012]
- 4.7 s-1 for DIBOA-glucoside (pH 5.5, 30°C, mutant Y378F); Triticum aestivum, Secale cereale [Sue 2006]
- 43.33 s-1 for DIMBOA-glucoside (pH 5.8, 37°C, mutant Chim2 (chimeric construct: parental Zea mays Glu1 with exchanged domain 466-518 of Sorghum Dhr1)); Zea mays, Sorghum bicolor [Cicek 2000]
- 46.1 s-1 for 4-nitrophenyl beta-D-glucoside (pH 5.5, 30°C, mutant Y378F); Triticum aestivum, Secale cereale [Sue 2006]
- 48.8 s-1 for DIBOA-glucoside (pH 5.5, 30°C, wild-type); Triticum aestivum, Secale cereale [Sue 2006]
- 52 s-1 for 4-nitrophenyl beta-D-glucoside (pH 5.8, 37°C, native protein); Secale cereale [Nikus 2003]
- 52 s-1 for Dhurrin (recombinant enzyme, pH and temperature not specified in the publication); Consolida orientalis [Dick 2012]
- 54.6 s-1 for 4-nitrophenyl beta-D-glucoside (pH 5.5, 30°C, mutant F471Y); Triticum aestivum, Secale cereale [Sue 2006]
- 6.7 s-1 for DIBOA-glucoside (pH 5.5, 30°C, mutant F198A); Triticum aestivum, Secale cereale [Sue 2006]
- 66.8 s-1 for 4-nitrophenyl beta-D-fucoside (pH 5.8, 37°C, native protein); Secale cereale [Nikus 2003]
- 72.8 s-1 for 4-nitrophenyl beta-D-glucoside (pH 5.8, 37°C, recombinant protein); Secale cereale [Nikus 2003]
- 73.3 s-1 for DIMBOA-glucoside (pH 5.5, 30°C, mutant S464F); Triticum aestivum, Secale cereale [Sue 2006]
- 773 s-1 for DIMBOA-glucoside (pH 5.5, 30°C, wild-type); Triticum aestivum [Sue 2006]
- 83.5 s-1 for DIBOA-glucoside (pH 5.5, 30°C, mutant F471Y); Triticum aestivum, Secale cereale [Sue 2006]
- 84 s-1 for DIBOA-glucoside (pH 5.5, 30°C, mutant S464F); Triticum aestivum, Secale cereale [Sue 2006]
- 85.1 s-1 for DIMBOA-glucoside (pH 5.5, 30°C, mutant Y378F); Triticum aestivum, Secale cereale [Sue 2006]
- 86.5 s-1 for 4-nitrophenyl beta-D-fucoside (pH 5.8, 37°C, recombinant protein); Secale cereale [Nikus 2003]
- 97.4 s-1 for DIMBOA beta-D-glucoside (pH 5.8, 37°C, recombinant protein); Secale cereale [Nikus 2003]
- 99.2 s-1 for 4-nitrophenyl beta-D-glucoside (pH 5.5, 30°C, wild-type); Triticum aestivum, Secale cereale [Sue 2006]

Enzyme: EC 3.2.1.182: 4-hydroxy-7-methoxy-3-oxo-3,4-dihydro-2H-1,4-benzoxazin-2-yl glucoside beta-D-glucosidase.
Class: Hydrolases > Glycosylases > Glycosidases, i.e. enzymes that hydrolyse O- and S-glycosyl compounds
Synonyms: benzoxazinone-glucoside beta-D-glucosidase, beta-glu, beta-glucosidase, Co-Glu, DIMBOA glucosidase, DIMBOAGlc hydrolase, GDIBOA-glucosidase, SbDhr1, ScGlu, TaGlu1, TaGlu1a, TaGlu1b, TaGlu1c, ZmGlu1
MetaCyc pathways: DIMBOA-glucoside activation; esculetin modification; superpathway of scopolin and esculin biosynthesis
Protein:
- Triticum aestivum, Secale cereale, Sorghum bicolor, Zea mays, Consolida orientalis, Rattus norvegicus, Rattus norvegicus Wistar [Sue 2000a, Sue 2006, Cicek 2000, Nikus 2003, Babcock 1994, Sue 2000b, Sue 2011, Ebisui 1998, Oikawa 1999, Dick 2012, Bharathkumar 2014]
- A0A3G1VCA8, A0A3G1VCA9, A0A3G1VCB1, A0A3G1VCB6 (A0A3G1VCA8: i.e. Galeopsis galeobdolon; A0A3G1VCA9: i.e. Galeopsis galeobdolon; A0A3G1VCB1: i.e. Galeopsis galeobdolon; A0A3G1VCB6: i.e. Galeopsis galeobdolon); Lamium galeobdolon [Hannemann 2018]
- GLU1 (P49235); Zea mays [Czjzek 2000]
- GLU1B (Q1XH05); Triticum aestivum [Sue 2006]
- Q9FYS3; Secale cereale [Sue 2011]

References:
[Sue 2000a] Sue, M.; Ishihara, A.; Iwamura, H. Purification and characterization of a hydroxamic acid glucoside beta-glucosidase from wheat (Triticum aestivum L.) seedlings (2000), Planta, 210, 432-438.
[Sue 2006] Sue, M.; Yamazaki, K.; Yajima, S.; Nomura, T.; Matsukawa, T.; Iwamura, H.; Miyamoto, T. Molecular and structural characterization of hexameric beta-D-glucosidases in wheat and rye (2006), Plant Physiol., 141, 1237-1247.
[Cicek 2000] Cicek, M.; Blanchard, D.; Bevan, D.R.; Esen, A. The aglycone specificity-determining sites are different in 2, 4-dihydroxy-7-methoxy-1,4-benzoxazin-3-one (DIMBOA)-glucosidase (Maize beta -glucosidase) and dhurrinase (Sorghum beta -glucosidase) (2000), J. Biol. Chem., 275, 20002-20011.
[Nikus 2003] Nikus, J.; Esen, A.; Jonsson, L. Cloning of a plastidic rye (Secale cereale) beta-glucosidase cDNA and its expression in Escherichia coli (2003), Physiol. Plant., 118, 337-345.
[Babcock 1994] Babcock, G.; Esen, A. Substrate specificity of maize beta-glucosidase (1994), Plant Sci., 101, 31-39.
[Sue 2000b] Sue, M.; Ishihara, A.; Iwamura, H. Purification and characterization of a beta-glucosidase from rye (Secale cereale L.) seedlings (2000), Plant sci., 155, 67-74.
[Sue 2011] Sue, M.; Nakamura, C.; Miyamoto, T.; Yajima, S. Active-site architecture of benzoxazinone-glucoside beta-D-glucosidases in Triticeae (2011), Plant Sci., 180, 268-275.
[Czjzek 2000] Czjzek, M.; Cicek, M.; Zamboni, V.; Bevan, D.R.; Henrissat, B.; Esen, A. The mechanism of substrate (aglycone) specificity in beta -glucosidases is revealed by crystal structures of mutant maize beta -glucosidase-DIMBOA, -DIMBOAGlc, and -dhurrin complexes (2000), Proc. Natl. Acad. Sci. USA, 97, 13555-13560.
[Ebisui 1998] Ebisui, K.; Ishihara, A.; Hirai, N.; Iwamura, H. Occurrence of 2,4-dihydroxy-7-methoxy-1,4-benzoxazin-3-one (DIMBOA) and a beta-glucosidase specific for its glucoside in maize seedlings (1998), Z. Naturforsch. C, 53, 793-798.
[Oikawa 1999] Oikawa, A.; Ebisui, K.; Sue, M.; Ishihara, A.; Iwamura, H. Purification and characterization of a beta-glucosidase specific for 2,4-dihydroxy-7-methoxy-1,4-benzoxazin-3-one (DIMBOA) glucoside in maize (1999), Z. Naturforsch. C, 54, 181-185.
[Dick 2012] Dick, R.; Rattei, T.; Haslbeck, M.; Schwab, W.; Gierl, A.; Frey, M. Comparative analysis of benzoxazinoid biosynthesis in monocots and dicots: independent recruitment of stabilization and activation functions (2012), Plant Cell, 24, 915-928.
[Bharathkumar 2014] Bharathkumar, H.; Sundaram, M.S.; Jagadish, S.; Paricharak, S.; Hemshekhar, M.; Mason, D.; Kemparaju, K.; Girish, K.S.; Basappa, K.S.; Bender, A.; Rangappa, K.S. Novel benzoxazine-based aglycones block glucose uptake in vivo by inhibiting glycosidases (2014), PLoS ONE, 9, e102759.
[Hannemann 2018] Hannemann, L.; Lucaciu, C.R.; Sharma, S.; Rattei, T.; Mayer, K.F.X.; Gierl, A.; Frey, M. A promiscuous beta-glucosidase is involved in benzoxazinoid deglycosylation in Lamium galeobdolon (2018), Phytochemistry, 156, 224-233 .